MNXR131757: dipeptidyl-peptidase IV

Reaction: Phe-Pro-2-naphthylamide + H2O = Phe-Pro + 2-naphthylamine
Not balanced or not checked.
Compounds:
- Phe-Pro-2-naphthylamide (MNXM168864; sabiorkM:28380)
- H2O (WATER; mnx:WATER), H2O, charge 0, SMILES [H]O[H]
- Phe-Pro (MNXM737738; sabiorkM:26187), C14H18N2O3, charge 0, SMILES NC(CC1=CC=CC=C1)C(=O)N1CCCC1C(=O)O
- 2-naphthylamine (MNXM9865; chebi:27878), C10H9N, charge 0, SMILES NC1=CC=C2C=CC=CC2=C1
EC numbers: 3.4.14.5 (dipeptidyl-peptidase IV)

The same reaction in each source database:
- SABIO-RK 13108: H2O + Phe-Pro-2-naphthylamide = 2-Naphthylamine + Phe-Pro
